Organism: Homo sapiens
Source: UniProt keyword, keyword

Members (545):
- 2, AAK1, ABHD17A, ABHD17B, ABHD17C, ABI1, ABR, ACHE, ADAM11, ADCY8, ADGRB1, ADGRL1, ADGRL2, ADGRL3, AGRN, AKAP5, AMPH, ANK2, ANK3, ANKS1B, ANO1, ARC, ARF1, ARFGEF2, ARHGAP32, ARHGAP44, ARHGEF9, ARL8A, ARL8B, ARPC2, ASIC1, ATAD1, ATCAY, ATP2B1, ATP2B2, ATP2B3, ATP6AP1, ATP6AP2, ATP6V0A1, ATP6V0C, ATP6V0E2, ATP6V1B2, ATP6V1C1, ATP6V1E1, ATP6V1F, ATP7A, BAALC, BCL2L1, BCR, BRSK1
- BSN, BTBD8, C22orf39, C4A, C4B, C9orf72, CABP1, CABP4, CACFD1, CACNA1C, CACNG2, CACNG5, CACNG8, CADM1, CADM2, CADPS, CADPS2, CALB2, CAMK2A, CAMK2B, CAMK2N1, CAMK2N2, CBARP, CBLN1, CBLN3, CBLN4, CD53, CDK16, CDK5, CHRM1, CHRM2, CHRM3, CHRM4, CHRM5, CHRNA1, CHRNA10, CHRNA2, CHRNA3, CHRNA4, CHRNA5, CHRNA6, CHRNA7, CHRNA9, CHRNB1, CHRNB2, CHRNB3, CHRNB4, CHRND, CHRNE, CHRNG
- CLCN2, CLN3, CLSTN1, CLSTN2, CLSTN3, CNIH2, CNIH3, CNR1, CNTNAP4, COL13A1, COLQ, COPS4, COPS5, CORO1C, CPEB1, CPEB3, CPEB4, CPLX1, CPLX2, CPLX3, CPLX4, CRIPT, CSPG5, CTBP2, CTNNB1, CTTN, CTTNBP2, CYFIP1, CYFIP2, CYP46A1, DACT1, DAG1, DAGLA, DAO, DBNL, DDN, DENND1A, DGKB, DGKI, DGKQ, DIP2A, DISC1, DLG1, DLG2, DLG4, DLG5, DLGAP1, DLGAP2, DLGAP3, DMD
- DMXL2, DNAJA3, DNM1, DNM1L, DNM2, DNMBP, DOC2A, DOCK10, DOK7, DRD1, DRP2, DSCAM, DSCAML1, DTNA, DTNB, DTNBP1, EGFLAM, EMB, ENAH, EPHA4, EPS8, ERC1, ERC2, FABP5, FAIM2, FAM107A, FAM81A, FARP1, FBXO45, FLRT2, FLRT3, FMR1, FRMPD2, FRMPD4, FRRS1L, FXR1, FXR2, FZD5, GABBR1, GABBR2, GABRA1, GABRA2, GABRA3, GABRA4, GABRA5, GABRA6, GABRB1, GABRB2, GABRB3, GABRE
- GABRG1, GABRG2, GABRG3, GABRQ, GABRR1, GABRR2, GABRR3, GAD2, GAP43, GIT1, GLRA1, GLRA2, GLRA3, GLRB, GOPC, GPER1, GPHN, GPM6A, GPR158, GPR179, GPR37, GPR50, GRAP, GRIA1, GRIA2, GRIA3, GRIA4, GRID1, GRID2, GRID2IP, GRIK1, GRIK2, GRIK3, GRIK4, GRIK5, GRIN1, GRIN2A, GRIN2B, GRIN2C, GRIN2D, GRIN3A, GRIN3B, GRIP1, GRIPAP1, GRK2, GRK3, GRM1, GRM2, GSG1L, HAP1
- HCRT, HOMER1, HOMER2, HOMER3, HTR2A, HTR2B, HTR3A, HTR3B, HTR3C, HTR3D, HTR3E, ICA1, IGF2BP1, IGSF21, IGSF9, IGSF9B, IL31RA, INPP4A, INSYN1, INSYN2A, IQSEC1, IQSEC3, ITGB3, ITSN1, KCNA1, KCNA2, KCNAB2, KCNB1, KCNC1, KCNC2, KCNC3, KCND2, KCNH1, KCNJ4, KCNK1, KCNK2, KCTD12, KCTD16, KCTD8, KIF1A, KIF1B, KIF3B, KLHL17, LAMP5, LGI1, LGI3, LHFPL4, LIN7A, LIN7B, LIN7C
- LRFN1, LRFN2, LRFN3, LRRC4, LRRC4B, LRRC4C, LRRC7, LRRK2, LRRTM1, LRRTM2, LRRTM3, LRRTM4, LYPD6, LZTS1, LZTS3, MAGI2, MAP1B, MAPK8, MCTP1, METTL5, MFF, MINK1, MKLN1, MPDZ, MPP2, MPST, MUSK, MYO7A, MYO9A, NCDN, NCS1, NDFIP1, NECTIN1, NECTIN3, NETO1, NEURL1, NGFR, NINJ1, NLGN1, NLGN2, NLGN3, NLGN4X, NLGN4Y, NOS1, NPTN, NR1D1, NRN1, NRXN1, NRXN2, NRXN3
- NSMF, NTRK2, OLFM1, OLFM2, OLFM3, OPHN1, OTOF, PACSIN1, PALM, PALMD, PCDH8, PCLO, PDLIM4, PDLIM5, PDZRN3, PHACTR1, PI4K2A, PICK1, PJA2, PLAA, PLPPR4, PPFIA2, PPP1R9A, PPP1R9B, PPP3CA, PRIMA1, PRKCG, PRKN, PRR12, PRR7, PRRT1, PRRT2, PSD3, PSEN1, PTCHD1, PTEN, PTPRC, PTPRN, PTPRN2, PTPRS, RAB11B, RAB3A, RABAC1, RAC1, RAPSN, RASGRP2, RGS12, RGS14, RGS17, RIMBP2
- RIMS1, RIMS2, RIMS3, RIMS4, RNF112, ROGDI, RPH3A, RPS6KB1, RTN4, RUSC1, SAMD4A, SARM1, SCAMP5, SCRIB, SDK1, SDK2, SEMA4C, SEMA4F, SEPTIN11, SEPTIN3, SEPTIN4, SEPTIN8, SH2D5, SH3GL2, SH3KBP1, SHANK1, SHANK2, SHANK3, SHARPIN, SHC4, SHISA6, SHISA7, SHISA9, SIGMAR1, SIPA1L1, SLC17A5, SLC17A6, SLC17A7, SLC17A8, SLC18A1, SLC18A2, SLC18A3, SLC18B1, SLC1A1, SLC1A7, SLC30A3, SLC32A1, SLC35D3, SLC35F1, SLC35G2
- SLC38A6, SLC4A10, SLC4A8, SLC5A7, SLC6A1, SLC6A17, SLC6A2, SLC6A4, SLC6A7, SLC8A2, SLC8A3, SLC9A5, SLC9B2, SLITRK1, SMCR8, SNAP23, SNAP25, SNAPIN, SNCA, SNPH, SORCS2, SORCS3, SPHK1, SRCIN1, SRGAP2, SRPX2, SSPN, STON2, STRN, STX1A, STXBP5, SV2A, SV2B, SV2C, SVOP, SYAP1, SYN1, SYN2, SYN3, SYNDIG1, SYNGR1, SYNGR2, SYNGR3, SYNJ2, SYNPO, SYNPR, SYP, SYT1, SYT11, SYT12
- SYT2, SYT5, SYT6, SYT7, SYT9, TAMALIN, TANC1, TANC2, TBC1D24, TENM2, TH, TLN2, TMEM108, TMEM163, TMEM230, TMEM240, TMUB1, TOR1A, TPRG1L, TRAPPC4, TRIM9, TRPV1, TSC22D4, TULP1, UBE3B, UNC13A, UNC13B, UNC13C, UNC5C, UTRN, VAMP1, VAMP2, VAMP3, VAMP7, VWC2, VWC2L, WASF1, WHRN, ZC4H2, ZDHHC15, ZDHHC17, ZDHHC2, ZDHHC5, ZNRF1, ZNRF2

Category: Synapse